WDR5 (WD repeat domain 5)
Homo sapiens, CollecTRI2

Regulator class: candidate transcription cofactor
Content: signed links from curated resources and from text mining of abstracts (ExTRI2); counts in brackets are statements of an increase or a decrease

Activated targets (87):
- MYCN (MYCN proto-oncogene, bHLH transcription factor): ExTRI2 (5 up, 0 down); PMID 37741985, 26471359, 37781575, 36207403
- IRF7 (interferon regulatory factor 7): ExTRI2; PMID 23738920
- HOXA9 (homeobox A9): ExTRI2; PMID 28484075
- NOTCH1 (notch receptor 1): ExTRI2; PMID 28042945
- CARM1 (coactivator associated arginine methyltransferase 1): ExTRI2 (2 up, 0 down); PMID 31948749, 34398317
- BMP7 (bone morphogenetic protein 7): ExTRI2; PMID 28782268
- HOXA13 (homeobox A13): ExTRI2; PMID 28534516
- MMP13 (matrix metallopeptidase 13): ExTRI2; PMID 26713842
- VEGFC (vascular endothelial growth factor C): ExTRI2 (2 up, 0 down); PMID 29355840, 36016936
- CDK4 (cyclin dependent kinase 4): ExTRI2 (2 up, 0 down); PMID 33977095
- CYBB (cytochrome b-245 beta chain): ExTRI2; PMID 36780770
- ARG1 (arginase 1): ExTRI2; PMID 36780770
- SATB2 (SATB homeobox 2): ExTRI2; PMID 31492160
- CCL20 (C-C motif chemokine ligand 20): ExTRI2; PMID 35434944
- CCND1 (cyclin D1): ExTRI2; PMID 29125890
- CDKN1C (cyclin dependent kinase inhibitor 1C): ExTRI2; PMID 27216774
- TNFRSF11B (TNF receptor superfamily member 11b): ExTRI2; PMID 16730692
- CDKN2A (cyclin dependent kinase inhibitor 2A): ExTRI2 (2 up, 0 down); PMID 31570196
- MMP3 (matrix metallopeptidase 3): ExTRI2; PMID 26713842
- CDK2 (cyclin dependent kinase 2): ExTRI2 (2 up, 0 down); PMID 33977095
- TM4SF19 (transmembrane 4 L six family member 19): ExTRI2; PMID 35987447
- HSF2 (heat shock transcription factor 2): ExTRI2; PMID 26478434
- SLC1A4 (solute carrier family 1 member 4): ExTRI2; PMID 32120024
- MYF5 (myogenic factor 5): ExTRI2 (2 up, 0 down); PMID 29681515, 22863532, 19329572
- PTGS2 (prostaglandin-endoperoxide synthase 2): ExTRI2; PMID 36780770
- KMT2A (lysine methyltransferase 2A): ExTRI2 (5 up, 0 down); PMID 31544921, 26958703, 26886794, 24389101, 20575550, 21220120
- UHMK1 (U2AF homology motif kinase 1): ExTRI2; PMID 25656485
- LEF1 (lymphoid enhancer binding factor 1): ExTRI2; PMID 35434944
- ALKBH5 (alkB homolog 5, RNA demethylase): ExTRI2; PMID 34112124
- MMP2 (matrix metallopeptidase 2): ExTRI2 (2 up, 0 down); PMID 33977095
- CIITA (class II major histocompatibility complex transactivator): ExTRI2; PMID 25765819
- IL1B (interleukin 1 beta): ExTRI2; PMID 26505193
- SULT1A1 (sulfotransferase family 1A member 1): ExTRI2; PMID 32120024
- KIT (KIT proto-oncogene, receptor tyrosine kinase): ExTRI2; PMID 37061728
- ZEB1 (zinc finger E-box binding homeobox 1): ExTRI2 (2 up, 0 down); PMID 32440219
- DUX4 (double homeobox 4): ExTRI2 (3 up, 0 down); PMID 37021550
- CCN4 (cellular communication network factor 4): ExTRI2; PMID 33117706
- SPP1 (secreted phosphoprotein 1): ExTRI2 (2 up, 0 down); PMID 34326167, 14657013
- HIF1A (hypoxia inducible factor 1 subunit alpha): ExTRI2 (3 up, 0 down); PMID 33601056
- CXCL8 (C-X-C motif chemokine ligand 8): ExTRI2; PMID 36055087
- KIF26A (kinesin family member 26A): ExTRI2; PMID 32120024
- ERBB2 (erb-b2 receptor tyrosine kinase 2): ExTRI2; PMID 24120871
- EDN1 (endothelin 1): ExTRI2; PMID 25712920
- NOS2 (nitric oxide synthase 2): ExTRI2; PMID 36780770
- TWIST1 (twist family bHLH transcription factor 1): ExTRI2; PMID 19217897, 33045527, 29130522
- CCNB1 (cyclin B1): ExTRI2; PMID 25656485, 33754029
- RUNX2 (RUNX family transcription factor 2): ExTRI2 (5 up, 0 down); PMID 31624086, 27216774, 11551928, 30256410, 18201971
- CCNE1 (cyclin E1): ExTRI2; PMID 25656485
- KHDRBS2 (KH RNA binding domain containing, signal transduction associated 2): ExTRI2 (2 up, 0 down); PMID 34127651
- NLRP3 (NLR family pyrin domain containing 3): ExTRI2; PMID 37018971
- MYC (MYC proto-oncogene, bHLH transcription factor): ExTRI2, TRRUST; PMID 24782528, 37307526, 31724864
- GALNT10 (polypeptide N-acetylgalactosaminyltransferase 10): ExTRI2; PMID 34111434
- MYOD1 (myogenic differentiation 1): ExTRI2; PMID 19329572
- SETD1A (SET domain containing 1A, histone lysine methyltransferase): ExTRI2; PMID 22266653, 18829457
- NANOG (Nanog homeobox): ExTRI2; PMID 25656485, 36469134, 22455726
- FBXO32 (F-box protein 32): ExTRI2; PMID 36961398
- SETD1B (SET domain containing 1B, histone lysine methyltransferase): ExTRI2; PMID 22266653
- MDM2 (MDM2 proto-oncogene): ExTRI2; PMID 36358925, 26471359
- TRPV1 (transient receptor potential cation channel subfamily V member 1): ExTRI2; PMID 37390022
- CTNNB1 (catenin beta 1): ExTRI2 (3 up, 1 down); PMID 32067741, 22523547, 28441948
- POU5F1 (POU class 5 homeobox 1): ExTRI2 (2 up, 0 down); PMID 26091365, 36732025, 22455726, 10129484
- CAMP (cathelicidin antimicrobial peptide): ExTRI2; PMID 36016936
- BIRC3 (baculoviral IAP repeat containing 3): ExTRI2; PMID 25656485
- METTL3 (methyltransferase 3, N6-adenosine-methyltransferase complex catalytic subunit): ExTRI2; PMID 35987795
- BGLAP (bone gamma-carboxyglutamate protein): ExTRI2 (2 up, 0 down); PMID 11551928, 18201971
- SNAI1 (snail family transcriptional repressor 1): ExTRI2; PMID 29130522
- CD274 (CD274 molecule): ExTRI2 (2 up, 0 down); PMID 33754029, 34154613
- MMP1 (matrix metallopeptidase 1): ExTRI2; PMID 26713842
- IBSP (integrin binding sialoprotein): ExTRI2; PMID 24115157
- E2F2 (E2F transcription factor 2): ExTRI2; PMID 35434944
- MCL1 (MCL1 apoptosis regulator, BCL2 family member): ExTRI2; PMID 25656485
- SOX9 (SRY-box transcription factor 9): ExTRI2 (3 up, 0 down); PMID 34743548, 22523547
- TSC22D1 (TSC22 domain family member 1): ExTRI2; PMID 32120024
- EGLN1 (egl-9 family hypoxia inducible factor 1): ExTRI2; PMID 33601056
- CDK1 (cyclin dependent kinase 1): ExTRI2 (4 up, 0 down); PMID 33977095, 35371306
- LRP1 (LDL receptor related protein 1): ExTRI2; PMID 35672601
- CYB5R2 (cytochrome b5 reductase 2): ExTRI2; PMID 32120024
- MMP9 (matrix metallopeptidase 9): ExTRI2 (4 up, 0 down); PMID 33977095, 26713842, 35434944
- KIF23 (kinesin family member 23): ExTRI2; PMID 35524313
- IFNB1 (interferon beta 1): ExTRI2; PMID 20080758, 28987803
- MESP1 (mesoderm posterior bHLH transcription factor 1): ExTRI2; PMID 29754779
- AR (androgen receptor): ExTRI2; PMID 28609657
- ESR2 (estrogen receptor 2): ExTRI2 (2 up, 0 down); PMID 33022573
- PAX7 (paired box 7): ExTRI2; PMID 37052079
- IRF3 (interferon regulatory factor 3): ExTRI2 (2 up, 0 down); PMID 20080758
- MYOG (myogenin): ExTRI2; PMID 31072927, 27661449
- CCNE2 (cyclin E2): ExTRI2; PMID 25656485

Repressed targets (12):
- ABCG2 (ATP binding cassette subfamily G member 2 (JR blood group)): ExTRI2; PMID 37708089, 36081287
- BASP1 (brain abundant membrane attached signal protein 1): ExTRI2; PMID 36961398
- CDH1 (cadherin 1): ExTRI2; PMID 36068197, 32114978
- CDKN1A (cyclin dependent kinase inhibitor 1A): ExTRI2 (0 up, 2 down); PMID 36358925, 29489064
- CDKN2C (cyclin dependent kinase inhibitor 2C): ExTRI2; PMID 29718303
- CDKN3 (cyclin dependent kinase inhibitor 3): ExTRI2; PMID 29718303
- HBG1 (hemoglobin subunit gamma 1): ExTRI2 (0 up, 5 down); PMID 22689669
- HOXC8 (homeobox C8): ExTRI2 (1 up, 1 down); PMID 32021283
- KLF2 (KLF transcription factor 2): ExTRI2; PMID 28441948
- SFRP2 (secreted frizzled related protein 2): ExTRI2; PMID 18201971
- SOX2 (SRY-box transcription factor 2): ExTRI2 (1 up, 1 down); PMID 36732025, 30089852, 10129484
- TP53 (tumor protein p53): ExTRI2 (5 up, 2 down); PMID 28412363, 36358925, 36068197, 26471359

Targets with no sign in the literature, given a positive sign by the database's default rules (32):
- XRCC2 (X-ray repair cross complementing 2): ExTRI2; PMID 33754029
- SOD2 (superoxide dismutase 2): ExTRI2; PMID 27147598
- AURKA (aurora kinase A): ExTRI2; PMID 33754029
- IFNA1 (interferon alpha 1): ExTRI2; PMID 28987803
- TNF (tumor necrosis factor): ExTRI2; PMID 22231731, 20056579
- ZNF407 (zinc finger protein 407): ExTRI2; PMID 28300833
- FGF18 (fibroblast growth factor 18): ExTRI2; PMID 19217897
- CORO1A (coronin 1A): ExTRI2; PMID 30256410
- HES1 (hes family bHLH transcription factor 1): ExTRI2; PMID 37852994
- PTPRE (protein tyrosine phosphatase receptor type E): ExTRI2; PMID 31844669
- VIM (vimentin): ExTRI2; PMID 32114978
- FBXW7 (F-box and WD repeat domain containing 7): ExTRI2; PMID 35280682
- KIF2A (kinesin family member 2A): ExTRI2; PMID 28633016
- CRBN (cereblon): ExTRI2; PMID 35525905
- GLI2 (GLI family zinc finger 2): ExTRI2; PMID 37950038
- IKZF3 (IKAROS family zinc finger 3): ExTRI2; PMID 35525905
- PLK1 (polo like kinase 1): ExTRI2; PMID 33754029
- IL4I1 (interleukin 4 induced 1): ExTRI2; PMID 31379854
- NOX1 (NADPH oxidase 1): ExTRI2; PMID 32513988
- BIRC5 (baculoviral IAP repeat containing 5): ExTRI2; PMID 33754029
- IRF8 (interferon regulatory factor 8): ExTRI2; PMID 29649410
- IKZF1 (IKAROS family zinc finger 1): ExTRI2; PMID 35525905
- E2F1 (E2F transcription factor 1): ExTRI2; PMID 33754029
- DRC4 (dynein regulatory complex subunit 4): ExTRI2; PMID 30228180
- FOS (Fos proto-oncogene, AP-1 transcription factor subunit): ExTRI2; PMID 24715476
- FOXM1 (forkhead box M1): ExTRI2; PMID 36974338
- WNT1 (Wnt family member 1): ExTRI2; PMID 18201971
- HOXA2 (homeobox A2): ExTRI2; PMID 20085832, 18079182
- CCN2 (cellular communication network factor 2): ExTRI2; PMID 31637729
- PPARG (peroxisome proliferator activated receptor gamma): ExTRI2; PMID 37891333
- MAVS (mitochondrial antiviral signaling protein): ExTRI2; PMID 20080758
- CCL2 (C-C motif chemokine ligand 2): ExTRI2; PMID 28113136
